Teicoplanin biosynthetic gene cluster (DoBISCUIT) (part 1 of 3)

strain DSM 43866 (=NBRC 13999)

Genes, in cluster order
- Teicp_00010 (AJ632270 1517-552, -): putative AraC family transcriptional regulator. 4.1 transcriptional regulator
- Teicp_00020 (AJ632270 2572-1820, -): putative TetR family transcriptional regulator. 4.1 transcriptional regulator
  note: ORF10
  PMID 15113000: Biosynthetic gene cluster of the glycopeptide antibiotic teicoplanin: characterization of two glycosyltransferases and the key acyltransferase. (Chem Biol. , 2004) Curator's comment: DSM 43866株teicoplanin生合成gene clusterの同定論文。 tei orf10: Transcriptional regulator orfs 10 and 11は知られたregulatorsに高い類似性を示す。これらはclusterの端にあり、他のグリコペプチド生合成clustersにhomologsがない。 Related Reference ACC Q6ZZK6 NITE Teicp2_00080 Curator's comment: DSM 43866株でのtei orf10とAA配列完全一致。 UniProt 同一entry。 --- ATCC 31121株teicoplanin生合成gene cluster報告論文[PMID: 14702401]には、このORFについての記載なし。 Family/Domain FD IPR001647 Curator's comment: [IPR001647] DNA-binding HTH domain, TetR-type (Domain)
- Teicp_00030 (AJ632270 2684-3418, +): putative oxidoreductase. 5.1 general function
  note: ORF9
  PMID 15113000: Biosynthetic gene cluster of the glycopeptide antibiotic teicoplanin: characterization of two glycosyltransferases and the key acyltransferase. (Chem Biol. , 2004) Curator's comment: DSM 43866株teicoplanin生合成gene clusterの同定論文。 tei orf9: Short chain dehydrogenase putative short chain dehydrogenaseをコードするorf8はたぶん細胞壁生合成に関与し、耐性遺伝子と関連付けられる。配列解析のみ。 Related Reference ACC Q6ZZK5 NITE Teicp2_00090 Curator's comment: DSM 43866株でのtei orf9とAA配列完全一致。 UniProt 同一entry。 --- ATCC 31121株teicoplanin生合成gene cluster報告論文[PMID: 14702401]には、このORFについての記載なし。 ACC Q9ZGC1 NITE Lando_00190 PmId PMID 16283688: LanV, a bifunctional enzyme: aromatase and ketoreductase during landomycin A biosynthesis. (Chembiochem. , 2005) PMID 22633416: Tailoring enzymes involved in the biosynthesis of angucyclines contain latent context-dependent catalytic activities. (Chem Biol. , 2012) PMID 22454092: Elucidation of post-PKS tailoring steps involved in landomycin biosynthesis. (Org Biomol Chem. , 2012) Curator's comment: BLAST id35% Streptomyces cyanogenus_lanV Reductase homolog [Lando_00190]C-6 ketoreductase --- [PMID: 16283688](2005) rabelomycinを蓄積するS.fradiae urdM(-) mutantでlanVを発現すると、5,6-dehydrationされたurdamycinon B and urdamycin Bが産生された。よってこれに先立つ6-ketoreductionに関連する。 また、9-C-D-Olivosyltetrangulolもこの株によって産生され、LanVがangucycline構造のringAのaromatizationを触媒することを実証する。 urdamycin GTsをすべて欠いたmutant S. fradiae AOでのlanVとlanGT2の同時発現は、aromatic ring Aを持つtetrangulolとglycoside landomycin Hの産生をもたらした。 lanGT2だけではglycosylated angu
- Teicp_00040 (AJ632270 4070-5413, +): putative UDP-N-acetylmuramoyl-tripeptide--D-alanyl-D-lactate ligase. 4.4 resistance
  note: ORF8
  PMID 15113000: Biosynthetic gene cluster of the glycopeptide antibiotic teicoplanin: characterization of two glycosyltransferases and the key acyltransferase. (Chem Biol. , 2004) Curator's comment: [PMID: 15113000](2004) DSM 43866株teicoplanin生合成gene clusterの同定論文。 tei orf8: MurF; D-Ala- D-Ala adding enzyme D-Ala-D-Ala ligaseをコードするorf8はたぶん細胞壁生合成に関与し、耐性遺伝子と関連付けられる。配列解析のみ。 Related Reference ACC Q70B07 NITE Teicp2_00100 PmId PMID 11386360: Teicoplanin biosynthesis genes in Actinoplanes teichomyceticus. (Antonie Van Leeuwenhoek. , 2000) PMID 14702401: Organization of the teicoplanin gene cluster in Actinoplanes teichomyceticus. (Microbiology. , 2004) PMID 15500981: Glycopeptide resistance determinants from the teicoplanin producer Actinoplanes teichomyceticus. (FEMS Microbiol Lett. , 2004) Curator's comment: [PMID: 11386360, 14702401] ATCC 31121株teicoplanin生合成gene clusterの同定論文。 tcp ORF1: D-Alanyl-D-alanine adding enzyme 配列解析のみ。 --- [PMID: 15500981](2004) house-keeping murF(murF1)と、tcp clusterに含まれるmurF(murF2 =tcp ORF1に相当)について調査。 UDP-N-acetyl-muramyl-L-Ala-D-Glu-D-Lysへ、MurF1はD-Ala-D-Ala または D-Ala-D-Lacを付加できるが、MurF2はD-Ala-D-Lacのみに低い活性がある。 7つのtcp genes(tcp1-7に相当)を導入されたS. coelicolorは、teicoplaninとA40926への耐性を獲得した。
- vanH (Teicp_00050, AJ632270 5612-6652, +): putative D-lactate dehydrogenase. 4.4 resistance
  note: ORF7
  PMID 15113000: Biosynthetic gene cluster of the glycopeptide antibiotic teicoplanin: characterization of two glycosyltransferases and the key acyltransferase. (Chem Biol. , 2004) Curator's comment: DSM 43866株teicoplanin生合成gene clusterの同定論文。 tei orf7: D-lactate dehydrogenase tei clusterにおいてteicoplanin耐性を与える遺伝子組織は、vancomycin耐性腸球菌(VRE)でグリコペプチド耐性を与えるvanHAXに似ている。orf7はD-lactate dehydrogenaseをコードするvanHに相同である。配列解析のみ。 Related Reference ACC Q70B06 NITE Teicp2_00110 PmId PMID 11386360: Teicoplanin biosynthesis genes in Actinoplanes teichomyceticus. (Antonie Van Leeuwenhoek. , 2000) PMID 14702401: Organization of the teicoplanin gene cluster in Actinoplanes teichomyceticus. (Microbiology. , 2004) PMID 15500981: Glycopeptide resistance determinants from the teicoplanin producer Actinoplanes teichomyceticus. (FEMS Microbiol Lett. , 2004) PMID 17220405: Resistance to glycopeptide antibiotics in the teicoplanin producer is mediated by van gene homologue expression directing the synthesis of a modified cell wall peptidoglycan. (Antimicrob Agents Chemother. , 2007) Curator's comment: DoBISCUIT上ではN末位置変更の結果、DSM 43866株でのtei orf7とAA配列完全一致。 --- [PMID: 11386360, 14702401] ATCC 31121株teicoplanin生合成gene clusterの同定論文。 tcp ORF2: D-Lactate dehydrogenase 配列解析のみ。vanHAX-like glycopeptide-resistance cassette (ORF2-4)は、産生株におけるteicoplanin耐性をいくらか与えることに関与しそう。 --- [PMID: 15500981](2004) 7つのtcp genes(tcp1-7に相当)を導入されたS. coelicolorは、teicoplaninとA40926への耐性を獲得した。 --- [PMID: 17220405](2007) teicoplaninの産生株A. teichomyce
- vanA (Teicp_00060, AJ632270 6645-7682, +): putative D-alanine--D-lactate ligase. 4.4 resistance; EC 6.1.2.1
  note: ORF6
  PMID 15113000: Biosynthetic gene cluster of the glycopeptide antibiotic teicoplanin: characterization of two glycosyltransferases and the key acyltransferase. (Chem Biol. , 2004) Curator's comment: DSM 43866株teicoplanin生合成gene clusterの同定論文。 tei orf6: D-Ala- D-Lac ligase tei clusterにおいてteicoplanin耐性を与える遺伝子組織は、vancomycin耐性腸球菌(VRE)でグリコペプチド耐性を与えるvanHAXに似ている。orf6はD-Ala-D-lactate ligaseをコードするvanAに相同である。配列解析のみ。 Related Reference ACC Q70B05 NITE Teicp2_00120 PmId PMID 11386360: Teicoplanin biosynthesis genes in Actinoplanes teichomyceticus. (Antonie Van Leeuwenhoek. , 2000) PMID 14702401: Organization of the teicoplanin gene cluster in Actinoplanes teichomyceticus. (Microbiology. , 2004) PMID 15500981: Glycopeptide resistance determinants from the teicoplanin producer Actinoplanes teichomyceticus. (FEMS Microbiol Lett. , 2004) PMID 17220405: Resistance to glycopeptide antibiotics in the teicoplanin producer is mediated by van gene homologue expression directing the synthesis of a modified cell wall peptidoglycan. (Antimicrob Agents Chemother. , 2007) Curator's comment: BLAST id99% --- [PMID: 11386360, 14702401] ATCC 31121株teicoplanin生合成gene clusterの同定論文。 tcp ORF3: D-Alanine : D-lactate ligase 配列解析のみ。vanHAX-like glycopeptide-resistance cassette (ORF2-4)は、産生株におけるteicoplanin耐性をいくらか与えることに関与しそう。 --- [PMID: 15500981](2004) 7つのtcp genes(tcp1-7に相当)を導入されたS. coelicolorは、teicoplaninとA40926への耐性を獲得した。 --- [PMID: 17220405](2007) teicoplaninの産生株A. teichomyceticus ATCC 31121における自己耐性の包括的研究。 vanHat, v
- vanX (Teicp_00070, AJ632270 7682-8290, +): putative D-alanyl-D-alanine dipeptidase. 4.4 resistance; EC 3.4.13.22
  note: ORF5
  PMID 15113000: Biosynthetic gene cluster of the glycopeptide antibiotic teicoplanin: characterization of two glycosyltransferases and the key acyltransferase. (Chem Biol. , 2004) Curator's comment: [PMID: 15113000](2004) DSM 43866株teicoplanin生合成gene clusterの同定論文。 tei orf5: D-Ala- D-Ala dipeptidase tei clusterにおいてteicoplanin耐性を与える遺伝子組織は、vancomycin耐性腸球菌(VRE)でグリコペプチド耐性を与えるvanHAXに似ている。orf5はD-Ala-D-Ala dipeptidaseをコードするvanXに相同である。配列解析のみ。 Related Reference ACC Q6ZZK1 NITE Teicp2_00130 PmId PMID 11386360: Teicoplanin biosynthesis genes in Actinoplanes teichomyceticus. (Antonie Van Leeuwenhoek. , 2000) PMID 14702401: Organization of the teicoplanin gene cluster in Actinoplanes teichomyceticus. (Microbiology. , 2004) PMID 15500981: Glycopeptide resistance determinants from the teicoplanin producer Actinoplanes teichomyceticus. (FEMS Microbiol Lett. , 2004) PMID 17220405: Resistance to glycopeptide antibiotics in the teicoplanin producer is mediated by van gene homologue expression directing the synthesis of a modified cell wall peptidoglycan. (Antimicrob Agents Chemother. , 2007) Curator's comment: DSM 43866株でのtei orf5とAA配列完全一致。 UniProt同一entry. --- [PMID: 11386360, 14702401] ATCC 31121株teicoplanin生合成gene clusterの同定論文。 tcp ORF4: D-Alanyl-D-alanine dipeptidase 配列解析のみ。vanHAX-like glycopeptide-resistance cassette (ORF2-4)は、産生株におけるteicoplanin耐性をいくらか与えることに関与しそう。 --- [PMID: 15500981](2004) 7つのtcp genes(tcp1-7に相当)を導入されたS. coelicolorは、teicoplaninとA40926への耐性を獲得した。 --- [PMID: 17220405](2007) tei
- Teicp_00080 (AJ632270 9591-9052, -): hypothetical protein. 5.4 hypothetical protein
  note: ORF4
  PMID 15113000: Biosynthetic gene cluster of the glycopeptide antibiotic teicoplanin: characterization of two glycosyltransferases and the key acyltransferase. (Chem Biol. , 2004) Curator's comment: DSM 43866株teicoplanin生合成gene clusterの同定論文。 tei orf4: Dihydrofolate reductase 配列解析から、Orf4, Orf22*, Orf25*はtyrosine生合成の代替ルートに関与し、tyrosineの高い需要を満たす助けとなると示唆されている。 Related Reference ACC Q6ZZK0 NITE Teicp2_00140 PmId PMID 11386360: Teicoplanin biosynthesis genes in Actinoplanes teichomyceticus. (Antonie Van Leeuwenhoek. , 2000) PMID 14702401: Organization of the teicoplanin gene cluster in Actinoplanes teichomyceticus. (Microbiology. , 2004) PMID 15500981: Glycopeptide resistance determinants from the teicoplanin producer Actinoplanes teichomyceticus. (FEMS Microbiol Lett. , 2004) Curator's comment: DSM 43866株でのtei orf4とAA配列完全一致。 UniProt 同一entry。 --- [PMID: 11386360, 14702401] ATCC 31121株teicoplanin生合成gene clusterの同定論文。 tcp ORF5: Unknown ORF5はAmycolatopsis orientalis由来の機能不明タンパクと関連があるが、そのタンパクはcep clusterの外側にある。配列解析のみ。 --- [PMID: 15500981](2004) 7つのtcp genes(tcp1-7に相当)を導入されたS. coelicolorは、teicoplaninとA40926への耐性を獲得した。
- vanS (Teicp_00090, AJ632270 10795-9704, -): putative two-component system histidine kinase. 5.1 general function
  note: ORF3
  PMID 15113000: Biosynthetic gene cluster of the glycopeptide antibiotic teicoplanin: characterization of two glycosyltransferases and the key acyltransferase. (Chem Biol. , 2004) Curator's comment: DSM 43866株teicoplanin生合成gene clusterの同定論文。 tei orf3: Transcriptional regulator two-component regulatory system VanR/VanSを割り当てられたorf2 and orf3はvanHAX genesに隣接し、vancomycin耐性腸球菌(VRE)で見られる耐性遺伝子セットと似たほぼ完全なセットを形成する。 配列解析のみ。 Related Reference ACC Q6ZZJ9 NITE Teicp2_00150 PmId PMID 11386360: Teicoplanin biosynthesis genes in Actinoplanes teichomyceticus. (Antonie Van Leeuwenhoek. , 2000) PMID 14702401: Organization of the teicoplanin gene cluster in Actinoplanes teichomyceticus. (Microbiology. , 2004) PMID 15500981: Glycopeptide resistance determinants from the teicoplanin producer Actinoplanes teichomyceticus. (FEMS Microbiol Lett. , 2004) Curator's comment: DSM 43866株でのtei orf3とAA配列完全一致。 UniProt 同一entry。 --- [PMID: 11386360, 14702401] ATCC 31121株teicoplanin生合成gene clusterの同定論文。 tcp ORF6: Sensory kinase ORFs 6 and 7はそれぞれ、おそらくtwo-component signal transduction systemであるresponse regulator and sensor kinaseをコードする。配列解析のみ。 --- [PMID: 15500981](2004) 7つのtcp genes(tcp1-7に相当)を導入されたS. coelicolorは、teicoplaninとA40926への耐性を獲得した。 ACC Q9X942 PmId Curator's comment: BLAST id68% Streptomyces coelicolor_SCO3589 Putative two component sensor kinase vanSに相当するentry. --- [PMID: 15130128](2004) vancomycinに高い耐性のあるS. coelicolorで、vancomycin耐性cluster(vanSRJKHAX)を同定。vanR and vanSはこれらの転写誘導を媒介するtwo-componentシグナル伝達システムを
- vanR (Teicp_00100, AJ632270 11483-10803, -): putative two-component system response regulator. 4.1 transcriptional regulator
  note: ORF2
  PMID 15113000: Biosynthetic gene cluster of the glycopeptide antibiotic teicoplanin: characterization of two glycosyltransferases and the key acyltransferase. (Chem Biol. , 2004) Curator's comment: DSM 43866株teicoplanin生合成gene clusterの同定論文。 tei orf2: Two component response regulator two-component regulatory system VanR/VanSを割り当てられたorf2 and orf3はvanHAX genesに隣接し、vancomycin耐性腸球菌(VRE)で見られる耐性遺伝子セットと似たほぼ完全なセットを形成する。 配列解析のみ。 Related Reference ACC Q6ZZJ8 NITE Teicp2_00160 PmId PMID 11386360: Teicoplanin biosynthesis genes in Actinoplanes teichomyceticus. (Antonie Van Leeuwenhoek. , 2000) PMID 14702401: Organization of the teicoplanin gene cluster in Actinoplanes teichomyceticus. (Microbiology. , 2004) PMID 15500981: Glycopeptide resistance determinants from the teicoplanin producer Actinoplanes teichomyceticus. (FEMS Microbiol Lett. , 2004) Curator's comment: DSM 43866株でのtei orf2とAA配列完全一致。 UniProt 同一entry。 --- [PMID: 11386360, 14702401] ATCC 31121株teicoplanin生合成gene clusterの同定論文。 tcp ORF7: Response regulator ORFs 6 and 7はそれぞれ、おそらくtwo-component signal transduction systemであるresponse regulator and sensor kinaseをコードする。配列解析のみ。 --- [PMID: 15500981](2004) 7つのtcp genes(tcp1-7に相当)を導入されたS. coelicolorは、teicoplaninとA40926への耐性を獲得した。 ACC Q8CJW1 PmId Curator's comment: BLAST id91% Streptomyces coelicolor_SCO3590 Putative two-component system response regulator vanRに相当するentry. --- [PMID: 15130128](2004) vancomycinに高い耐性のあるS. coelicolorで、vancomycin耐性cluster(vanSRJKHAX)を同定。vanR and vanSはこれらの転写誘導を媒介するt
- Bht6 (Teicp_00110, AJ632270 12342-13523, +): glycosyltransferase UDP-N-acetyl-glucosamine transferase. 2.3 modification addition of sugar moiety
  note: ORF1
  PMID 15113000: Biosynthetic gene cluster of the glycopeptide antibiotic teicoplanin: characterization of two glycosyltransferases and the key acyltransferase. (Chem Biol. , 2004) Curator's comment: [PMID: 15113000](2004) DSM 43866株teicoplanin生合成gene clusterの同定論文。 tei orf1: Glycosyltransferase putative glycosyltransferases Orf1 and Orf10*を異種性発現、精製し、teicoplanin (pseudo)aglyconeとのインキュベーション産物をLC-MSで解析した。Orf1は、teicoplanin heptapeptide aglyconeの3-chloro-beta-hydroxytyrosine-6 (3-Cl-6βHty)に、UDP-N-acetyl-glucosamineのみを特異的に移すglycosyltransferaseである。vancomycin aglycone、UDP-glucosamine, GDP-mannoseを基質として使用することはできない。 Related Reference ACC Q6ZZJ7 NITE Teicp2_00170 PmId PMID 11386360: Teicoplanin biosynthesis genes in Actinoplanes teichomyceticus. (Antonie Van Leeuwenhoek. , 2000) PMID 14702401: Organization of the teicoplanin gene cluster in Actinoplanes teichomyceticus. (Microbiology. , 2004) PMID 17661468: Kinetic analysis of teicoplanin glycosyltransferases and acyltransferase reveal ordered tailoring of aglycone scaffold to reconstitute mature teicoplanin. (J Am Chem Soc. , 2007) Curator's comment: DSM 43866株でのtei orf1とAA配列完全一致。 UniProt同一entry. ----- [PMID: 11386360](2000) balhimycin clusterのbgtfAを用いてteicoplanin gene clusterを同定。 --- [PMID: 14702401](2004) ATCC 31121株teicoplanin生合成gene clusterの同定論文。 tcp ORF8: Glycosyltransferase GtfA ORF8はaa6を典型的にglycosylateするGtfA proteinsに最も関連する。 ORF8によってコードされるtGtfAを過剰発現したE. coli抽出物は、teicoplanin aglycone, UDP-N-acetyl-glucosamineと共にインキュベーションされ新しいピークをもた
- teiA (Teicp_00120, AJ632270 14015-20245, +): non-ribosomal peptide synthetase. 1.2 NRPS
  modules and substrates: A1 L-4-hydroxyphenylglycine(Hpg); 2 tyrosine
  domain order (lower case is inactive): A - PCP - C - A - PCP - E
  PMID 15113000: Biosynthetic gene cluster of the glycopeptide antibiotic teicoplanin: characterization of two glycosyltransferases and the key acyltransferase. (Chem Biol. , 2004) Curator's comment: DSM 43866株teicoplanin生合成gene clusterの同定論文。 teiA: Peptide synthetase; module 1-2 teicoplanin heptapeptide骨格を合成するNRPS4つのうち1つ目。 実験確認なし。 Related Reference ACC Q70AZ9 NITE Teicp2_00180 PmId PMID 11386360: Teicoplanin biosynthesis genes in Actinoplanes teichomyceticus. (Antonie Van Leeuwenhoek. , 2000) PMID 14702401: Organization of the teicoplanin gene cluster in Actinoplanes teichomyceticus. (Microbiology. , 2004) Curator's comment: ATCC 31121株teicoplanin生合成gene clusterの同定論文。 tcp ORF9: NRPS, modules 1-2 teicoplanin heptapeptide骨格を合成するNRPS4つのうち1つ目。 実験確認なし。
- teiB (Teicp_00130, AJ632270 20242-23427, +): non-ribosomal peptide synthetase. 1.2 NRPS
  modules and substrates: A3 L-3,5-dihydroxyphenylglycine(Dpg)
  domain order (lower case is inactive): C - A - PCP
  PMID 15113000: Biosynthetic gene cluster of the glycopeptide antibiotic teicoplanin: characterization of two glycosyltransferases and the key acyltransferase. (Chem Biol. , 2004) Curator's comment: DSM 43866株teicoplanin生合成gene clusterの同定論文。 teiB: Peptide synthetase; module 3 teicoplanin heptapeptide骨格を合成するNRPS4つのうち2つ目。 実験確認なし。 Related Reference ACC Q70AZ8 NITE Teicp2_00190 PmId PMID 11386360: Teicoplanin biosynthesis genes in Actinoplanes teichomyceticus. (Antonie Van Leeuwenhoek. , 2000) PMID 14702401: Organization of the teicoplanin gene cluster in Actinoplanes teichomyceticus. (Microbiology. , 2004) Curator's comment: ATCC 31121株teicoplanin生合成gene clusterの同定論文。 tcp ORF10: NRPS, module 3 teicoplanin heptapeptide骨格を合成するNRPS4つのうち2つ目。 実験確認なし。
- teiC (Teicp_00140, AJ632270 23471-35674, +): non-ribosomal peptide synthetase. 1.2 NRPS
  modules and substrates: A4 L-4-hydroxyphenylglycine(Hpg); 5 L-4-hydroxyphenylglycine(Hpg); 6 tyrosine
  domain order (lower case is inactive): C - A - PCP - E - C - A - PCP - E - C - A - PCP
  PMID 15113000: Biosynthetic gene cluster of the glycopeptide antibiotic teicoplanin: characterization of two glycosyltransferases and the key acyltransferase. (Chem Biol. , 2004) Curator's comment: DSM 43866株teicoplanin生合成gene clusterの同定論文。 teiC: Peptide synthetase; module 4-6 teicoplanin heptapeptide骨格を合成するNRPS4つのうち3つ目。 配列解析のみ。 Related Reference ACC Q70AZ7 NITE Teicp2_00200 PmId PMID 11386360: Teicoplanin biosynthesis genes in Actinoplanes teichomyceticus. (Antonie Van Leeuwenhoek. , 2000) PMID 14702401: Organization of the teicoplanin gene cluster in Actinoplanes teichomyceticus. (Microbiology. , 2004) Curator's comment: ATCC 31121株teicoplanin生合成gene clusterの同定論文。 tcp ORF11: NRPS, modules 4-6 teicoplanin heptapeptide骨格を合成するNRPS4つのうち1つ目。 実験確認なし。
- teiD (Teicp_00150, AJ632270 35694-41276, +): non-ribosomal peptide synthetase. 1.2 NRPS
  modules and substrates: A7 L-3,5-dihydroxyphenylglycine(Dpg)
  domain order (lower case is inactive): C - A - PCP - X - TE
  PMID 15113000: Biosynthetic gene cluster of the glycopeptide antibiotic teicoplanin: characterization of two glycosyltransferases and the key acyltransferase. (Chem Biol. , 2004) PMID 25586301: Structure of the terminal PCP domain of the non-ribosomal peptide synthetase in teicoplanin biosynthesis. (Proteins. , 2015) Curator's comment: [PMID: 15113000](2004) DSM 43866株teicoplanin生合成gene clusterの同定論文。 teiD: Peptide synthetase; module 7 teicoplanin heptapeptide骨格を合成するNRPS4つのうち4つ目。 実験確認なし。 --- [PMID: 25586301](2015) DSM(Z) 43866株を使用しているが、gene nameはATCC 31121株由来のtcpを採用している。 module 7のPCP domainの構造解析。 一般的な折りたたみを示す。 Related Reference ACC Q70AZ6 NITE Teicp2_00210 PmId PMID 11386360: Teicoplanin biosynthesis genes in Actinoplanes teichomyceticus. (Antonie Van Leeuwenhoek. , 2000) PMID 14702401: Organization of the teicoplanin gene cluster in Actinoplanes teichomyceticus. (Microbiology. , 2004) PMID 25686610: X-domain of peptide synthetases recruits oxygenases crucial for glycopeptide biosynthesis. (Nature. , 2015) PMID 26549530: Sequential In Vitro Cyclization by Cytochrome P450 Enzymes of Glycopeptide Antibiotic Precursors Bearing the X-Domain from Nonribosomal Peptide Biosynthesis. (Angew Chem Int Ed Engl. , 2015) PMID 27213615: Regulation of the P450 Oxygenation Cascade Involved in Glycopeptide Antibiotic Biosynthesis. (J Am Chem Soc. , 2016) Curator's comment: [PMID: 11386360, 14702401] ATCC 31121株teicoplanin生合成gene clusterの同定論文。 tcp ORF12: NRPS, module 7 teicoplanin heptapeptide骨
- Teicp_00160 (AJ632270 41286-41498, +): putative MbtH-like protein. 1.4 Other
  note: ORF1*
  PMID 15113000: Biosynthetic gene cluster of the glycopeptide antibiotic teicoplanin: characterization of two glycosyltransferases and the key acyltransferase. (Chem Biol. , 2004) Curator's comment: DSM 43866株teicoplanin生合成gene clusterの同定論文。 tei orf1*: Unknown 配列解析のみ。多くのNRPS gene clusterにおいて、NRPSの末端TE domainのすぐ後ろにみられる機能不明遺伝子。 Related Reference ACC Q70AZ5 NITE Teicp2_00220 PmId PMID 14702401: Organization of the teicoplanin gene cluster in Actinoplanes teichomyceticus. (Microbiology. , 2004) Curator's comment: DSM 43866株でのtei orf1*とはN末1AAの違いのみ。 --- ATCC 31121株teicoplanin生合成gene clusterの同定論文。 tcp ORF13: Unknown 配列解析のみ。ORF13とORF17はほとんど配列が同じであり、一方のduplicationから生じたと示唆される。 ACC Q939Y8 NITE Balhi_00100 PmId PMID 11932455: Nonribosomal biosynthesis of vancomycin-type antibiotics: a heptapeptide backbone and eight peptide synthetase modules. (Microbiology. , 2002) PMID 16907743: The small MbtH-like protein encoded by an internal gene of the balhimycin biosynthetic gene cluster is not required for glycopeptide production. (FEMS Microbiol Lett. , 2006) PMID 21826462: Function of MbtH homologs in nonribosomal peptide biosynthesis and applications in secondary metabolite discovery. (J Ind Microbiol Biotechnol. , 2011) Curator's comment: BLAST id79% Amycolatopsis balhimycina Putative uncharacterized protein orf1に相当するentry. --- [PMID: 11932455](2002) balhimycin生合成gene clusterにおけるbpsA, bpsB, bpsC, bpsD, orf1の同定。 orf1については配列解析のみ。orf1とそれに似たタンパクをコードする遺伝子はNRPSをコードするclusterにあり、bpsC/orf1は翻訳共役される。よって
- Teicp_00170 (AJ632270 41804-42625, +): deacetylase. N-acyl-glucosamine moiety; 3.4 other modification
  note: ORF2*
  PMID 15113000: Biosynthetic gene cluster of the glycopeptide antibiotic teicoplanin: characterization of two glycosyltransferases and the key acyltransferase. (Chem Biol. , 2004) PMID 17044690: Glycopeptide biosynthesis: Dbv21/Orf2 from dbv/tcp gene clusters are N-Ac-Glm teicoplanin pseudoaglycone deacetylases and Orf15 from cep gene cluster is a Glc-1-P thymidyltransferase. (J Am Chem Soc. , 2006) PMID 17009278: Identification of a deacetylase involved in the maturation of teicoplanin. (Chembiochem. , 2006) PMID 18482700: The role of cep15 in the biosynthesis of chloroeremomycin: reactivation of an ancestral catalytic function. (Chem Biol. , 2008) PMID 18559264: Crystal structures of lipoglycopeptide antibiotic deacetylases: implications for the biosynthesis of A40926 and teicoplanin. (Chem Biol. , 2008) PMID 21267472: Regioselective deacetylation based on teicoplanin-complexed Orf2* crystal structures. (Mol Biosyst. , 2011) Curator's comment: [PMID: 15113000](2004) DSM 43866株teicoplanin生合成gene clusterの同定論文。 tei orf2*: Hypothetical protein --- [PMID: 17044690](2006) abstract Orf2*はN-acetylglucosaminyl-teicoplanin pseudoaglyconeの脱アセチル化反応を触媒する。 --- [PMID: 17009278](2006) teicoplaninのN-acyl-glucosaminyl部分は、Orf10*によりaglyconeへUDP-N-acetyl-glucosamineが付加され、その後Orf2*による脱アセチル化を経て形成される。Orf2*は天然teicoplaninのglucosamineのacy基を脱アシルすることもできる。 --- [PMID: 18482700](2008) wild株はaa4のglucosamine基に付着したN-アシル鎖の長さに違いのある一連のteicoplaninsを産生した。 orf2*のin-frame deletion mutantは成熟したteicoplaninを産生せず、代わりにdoub